Pathway figure: IFNG pathway associated with differentially expressed genes between SRHIC and WRHIC purified CD8 T cells
Paper: HIV Controllers Have Low Inflammation Associated with a Strong HIV-Specific Immune Response in Blood. Hakim Hocini, et al. J Virol. 2019 May 15;93(10):e01690-18. PMC6498051, F7
Candidate Homo sapiens genes, from OCR of the figure and alias matching: AK2, TYK2, JAK1, SOCS1, IRF9, BAX, IRF1, IFNG

Caption: IFN-γ pathway associated with differentially expressed genes between SRHIC and WRHIC purified CD8 T cells. Overexpressed genes with an FC of ≥1.5 are represented in red, underexpressed genes are represented in green, and genes with FCs of <1.5 and >1.2 are represented in gray.
